A compound

Properties:
  Formula: C8H11N3O3S
  Exact mass: 229.0521
  Mol weight: 229.26

Pathways:
  Bile secretion (map04976)

Name of this compound: Lamivudine
KEGG compound C07065
Also called: 3TC; 2',3'-Dideoxy-3'-thiacytidine

Comment:
  Same as: D00353

Cross-references:
  CAS: 134678-17-4
  PubChem: 9277
  PDB-CCD: 3TC[PDBj]
  NIKKAJI: J457.051K
